MNXR103096: Phosphoenolpyruvate carboxylase

Reaction: CO2 (MNXM13) + phosphoenolpyruvate (MNXM73) + H2O (WATER) = H(+) (MNXM1) + oxaloacetate (MNXM46) + phosphate (MNXM9)
Mass and charge balanced.
EC numbers: 4.1.1.31 (phosphoenolpyruvate carboxylase)

The same reaction in each source database:
- BiGG PEPC_h (Phosphoenolpyruvate carboxylase): H+ + Oxaloacetate + Phosphate = CO2 CO2 + H2O H2O + Phosphoenolpyruvate
- BiGG PEPC_m (Phosphoenolpyruvate carboxylase): H+ + Oxaloacetate + Phosphate = CO2 CO2 + H2O H2O + Phosphoenolpyruvate
- BiGG PPC (Phosphoenolpyruvate carboxylase): H+ + Oxaloacetate + Phosphate = CO2 CO2 + H2O H2O + Phosphoenolpyruvate
- KEGG R00345 (phosphate:oxaloacetate carboxy-lyase (adding phosphate;phosphoenolpyruvate-forming)): Orthophosphate + Oxaloacetate <=> H2O + Phosphoenolpyruvate + CO2
- SABIO-RK 150: Phosphate + Oxaloacetate = Phosphoenolpyruvate + H2O + CO2
- ModelSEED rxn00251 (phosphate:oxaloacetate carboxy-lyase (adding phosphate;phosphoenolpyruvate-forming); Orthophosphate:oxaloacetate carboxyl-lyase (phosphorylating); Phosphoenolpyruvate carboxylase; R00345; phosphoenolpyruvate carboxylase): Phosphate + Oxaloacetate + H+ = H2O + CO2 + Phosphoenolpyruvate
- ModelSEED rxn32421 (Phosphoenolpyruvate carboxylase; Orthophosphate:oxaloacetate carboxyl-lyase (phosphorylating); phosphate:oxaloacetate carboxy-lyase (adding phosphate;phosphoenolpyruvate-forming); phosphoenolpyruvate carboxylase; rxn501_p): H2O + CO2 + Phosphoenolpyruvate = Phosphate + Oxaloacetate + H+
- VMH PPC: Water + Carbon dioxide + Phosphoenolpyruvate => h + hydrogenphosphate + Oxaloacetate
- VMH PPCr: h + hydrogenphosphate + Oxaloacetate => Water + Carbon dioxide + Phosphoenolpyruvate
